Possible Homo sapiens genes, matched automatically to the figure's text: EIF5A, TG, CP, DOHH, DAP, AN, GSS

Caption: Polyamine biosynthetic pathway in single-celled parasitic eukaryotes. A, core polyamine biosynthetic pathway. The enzymes found in the various species are indicated by italicized species names as follows: Tb, T. brucei; Ld, L. donovani; Tc, T. cruzi; Pf, P. falciparum; Tg, T. gondii; Cp, C. parvum; Tv, T. vaginalis; Gl, G. lamblia; Eh, E. histolytica. The inset identifies enzymes that are formed as either bifunctional enzymes or require oligomerization with a pseudoenzyme for activity. Abbreviations are defined in the text with the exception of DAP, diaminopropane. B, trypanothione biosynthetic pathway in the trypanosomatids. T(SH)2, reduced trypanothione; TS2, oxidized trypanothione. Gene resource sites are as follows: http://tritrypdb.org/tritrypdb/ (), http://plasmodb.org/plasmo/ (), http://toxodb.org/toxo/ (), http://giardiadb.org/giardiadb/, and http://trichdb.org/trichdb/ (), http://cryptodb.org/cryptodb/ (), and http://amoebadb.org/amoeba/ () (see also Ref. ). (Please note that the JBC is not responsible for the long-term archiving and maintenance of this site or any other third party hosted site.) Available X-ray structures for parasite enzymes in these pathways are summarized in .
Paper: Polyamines in protozoan pathogens. Margaret A. Phillips. J Biol Chem. 2018 Nov 30;293(48):18746-18756. PMC6290135, F1
Pathway figure: Polyamine biosynthetic pathway in single-celled parasitic eukaryotes
